Rubisco shunt

Source: MetaCyc pathway diagram

Identifier: PWY-5723

Processes:
1. F6P + D-glyceraldehyde 3-phosphate <=> D-erythrose 4-phosphate + D-xylulose 5-phosphate
   catalysed by: TktA; TktB; TktA (needs or is activated by thiamine diphosphate, Mn2+) (inhibited by superoxide)
2. D-erythrose 4-phosphate + F6P <=> D-sedoheptulose 7-phosphate + D-glyceraldehyde 3-phosphate
   catalysed by: TalB (inhibited by tris, L-glyceraldehyde, phosphate, aldehydo-D-arabinose 5-phosphate)
3. D-sedoheptulose 7-phosphate + D-glyceraldehyde 3-phosphate <=> D-xylulose 5-phosphate + D-ribose 5-phosphate
   catalysed by: TktA; TktB; TktA (needs or is activated by Mn2+, Mg2+, thiamine diphosphate) (inhibited by 2'-methoxythiamine pyrophosphate, aldehydo-D-arabinose 5-phosphate)
4. D-xylulose 5-phosphate <=> D-ribulose 5-phosphate
   catalysed by: Rpe
5. D-ribose 5-phosphate <=> D-ribulose 5-phosphate
   catalysed by: RpiA; RpiB (inhibited by iodoacetate); RpiA (inhibited by AMP, aldehydo-D-arabinose 5-phosphate)
6. ATP + D-ribulose 5-phosphate <=> ADP + D-ribulose-1,5-bisphosphate + H+
   catalysed by: Prk; phosphoribulokinase
7. CO2 + H2O + D-ribulose-1,5-bisphosphate => 2 3-phospho-D-glycerate + 2 H+
   catalysed by: ribulose bisphosphate carboxylase/oxygenase (CbbL, CbbS) (needs or is activated by Mg2+); RbcL
8. 3-phospho-D-glycerate <=> 2-phospho-D-glycerate
   catalysed by: GpmM; plastidic cofactor-independent phosphoglycerate mutase [plastid]; cytosolic cofactor-independent phosphoglycerate mutase; Pgm (needs or is activated by Mn2+, Co2+, Mg2+); phosphoglycerate mutase; 2,3-bisphosphoglycerate-independent phosphoglycerate mutase 2; PgmI; 2,3-bisphosphoglycerate-independent phosphoglycerate mutase 1; cytoplasmic 2,3-bisphosphoglycerate-independent phosphoglycerate mutase; iPGM (needs or is activated by Mg2+)
9. 2-phospho-D-glycerate <=> phosphoenolpyruvate + H2O
   catalysed by: Eno (needs or is activated by Mn2+, Mg2+) (inhibited by D-threo-isocitrate, citrate); Eno; cytosolic enolase (needs or is activated by Mg2+) (inhibited by Ca2+, Ni2+, diphosphate, fluoride, 2-phosphoglycolate); Eno (needs or is activated by Mg2+) (inhibited by acidulated phosphate fluoride, fluoride); Hev b9; enolase; Eno (needs or is activated by Mg2+) (inhibited by fluoride); MSE; NSE; LOS2 [cytoplasm]; MBP-1; Eno (needs or is activated by Mg2+) (inhibited by fluoride, phosphate); plastidic enolase [chloroplast] (needs or is activated by Mg2+ [chloroplast]) (inhibited by Ca2+ [chloroplast], Ni2+ [chloroplast], diphosphate [chloroplast], 2-phosphoglycolate [chloroplast], fluoride [chloroplast])
10. H+ + ADP + phosphoenolpyruvate <=> ATP + pyruvate
   catalysed by: pyruvate kinase R/L; cytosolic pyruvate kinase (needs or is activated by K+, Mg2+) (inhibited by β-D-fructose 1,6-bisphosphate, ATP, glu); pyruvate kinase (needs or is activated by cyclic-AMP, glucose-1,6-bisphosphate, β-D-fructose 1,6-bisphosphate, Mg2+, Mn2+) (inhibited by ADP, ala, Ca2+, ATP); plastidic pyruvate kinase (pyruvate kinase α subunit, pyruvate kinase β subunit) (needs or is activated by K+ [plastid], Mg2+ [plastid], D-gluconate 6-phosphate [plastid]) (inhibited by oxalate [plastid], citrate [plastid], 2-oxoglutarate [plastid]); Pyk; PykF (needs or is activated by K+, Mn2+, ammonium, β-D-fructose 1,6-bisphosphate, Mg2+) (inhibited by phosphate); Pyk (needs or is activated by phosphoenolpyruvate, Mg2+, Mn2+, Co2+); plastidic pyruvate kinase (needs or is activated by UDP [leucoplast], trp [leucoplast], 3-phospho-D-glycerate [leucoplast], GDP [leucoplast], CMP [leucoplast], AMP [leucoplast], asp [leucoplast], phosphate [leucoplast], Mg2+ [leucoplast], K+ [leucoplast], GMP [leucoplast]) (inhibited by fumarate [leucoplast], Ni2+ [leucoplast], Ca2+ [leucoplast], ATP [leucoplast], citrate [leucoplast], oxalate [leucoplast]); pyruvate kinase; PykF (needs or is activated by Mg2+, K+, Ca2+, β-D-fructose 1,6-bisphosphate) (inhibited by ATP, GTP, Ca2+, succinyl-CoA); Pyk (needs or is activated by β-D-fructose 1,6-bisphosphate, Mg2+); cytosolic pyruvate kinase (needs or is activated by K+, Mg2+, asp) (inhibited by quercetin, rutin, glu, oxalate); PykA (needs or is activated by AMP, D-ribose 5-phosphate, D-glucose 6-phosphate, Mg2+, K+) (inhibited by phosphate); CTHBP
